Cd83: innate immunity interactions
Curated in InnateDB. Organism: Mus musculus.

Cd83 interacts with Tal1 (physical association; Cd83 dna). chromatin immunoprecipitation assay, hematopoietic progenitor cell, hematopoietic cell line, PMID 19346495